Has3 (MGI:MGI:109599)
GO-CAM causal activity model. Organism: Mus musculus.

Annotated activities:
- Has3 has hyaluronan synthase activity [PMID 9060470]
- Has3 acts causally upstream of or within hyaluronan biosynthetic process [PMID 9060470]